Reaction: H+ + NADPH + Prostaglandin J2 <-> Unknown + NADP+ (SABIO-RK)
MetaNetX Reaction: MNXR133507

Bos taurus: prostaglandin-F synthase (EC 1.1.1.188), AKR1C3 (P52897). Source: Purification and characterization of prostaglandin F synthase from bovine liver (PMID 1605628).
  - H+ + NADPH + Prostaglandin J2 => NADP+ + Unknown; tissue liver; Vmax 1.333e-07 mol s^-1 g^-1, concentration(Prostaglandin J2) 0 to 0.00015 M, concentration(NADPH) 0.0005 M
Bos taurus: prostaglandin-F synthase (EC 1.1.1.188), AKR1C3 (P52897). Source: Enzymatic formation of prostaglandin F2 alpha from prostaglandin H2 and D2. Purification and properties of prostaglandin F synthetase from bovine lung (PMID 3858278).
  - Prostaglandin J2 + NADPH => NADP+ + Unknown; tissue lung; pH 6.5, 37 °C; concentration(NADP+) 8e-05 M, Km(Prostaglandin J2) 0.00023 M, concentration(Prostaglandin J2) 0 to 0.001 M